C1x-C1y:*-O1a:C1x+N1y-C1x+N1y
KEGG reaction class RC01203 (atom-type changes at the reaction centre, the different atoms and the matched atoms)

## Substrate-product pairs
Protopine / 6-Hydroxyprotopine
Ifosfamide / 4-Hydroxyifosfamide

## Reactions
Protopine + [Reduced NADPH---hemoprotein reductase] + Oxygen <=> 6-Hydroxyprotopine + [Oxidized NADPH---hemoprotein reductase] + H2O (R04699)
Ifosfamide + NADPH + H+ + Oxygen <=> 4-Hydroxyifosfamide + NADP+ + H2O (R08285)

## Pathways
Isoquinoline alkaloid biosynthesis (rn00950)
Drug metabolism - cytochrome P450 (rn00982)
Metabolic pathways (rn01100)
Biosynthesis of secondary metabolites (rn01110)

## Orthologs
cytochrome P450 family 3 subfamily A4 [EC:1.14.13.32 1.14.14.55 1.14.14.56 1.14.14.57 1.14.14.73 1.14.14.-] (K17689)
cytochrome P450 family 2 subfamily B6 [EC:1.14.14.-] (K17709)
cytochrome P450 family 2 subfamily C9 [EC:1.14.14.51 1.14.14.52 1.14.14.53 1.14.14.-] (K17719)
cytochrome P450 family 2 subfamily C19 [EC:1.14.14.51 1.14.14.52 1.14.14.53 1.14.14.75 1.14.14.-] (K17721)
protopine 6-monooxygenase [EC:1.14.14.98] (K21693)
